Rarb+Rxrb+Crabp2
Organism: Mus musculus

Ligands in cell-cell communication lists:
RA (made or released through Aldh1a1+Aldh1a7): listed by CellChatDB v2; RA signalling; non-protein signaling
RA (made or released through Aldh1a2): listed by CellChatDB v2; RA signalling; non-protein signaling
RA (made or released through Aldh1a3): listed by CellChatDB v2; RA signalling; non-protein signaling